# non-reducing end beta-L-arabinofuranosidase
EC 3.2.1.185
Class: Hydrolases > Glycosylases > Glycosidases, i.e. enzymes that hydrolyse O- and S-glycosyl compounds
Systematic name: beta-L-arabinofuranoside non-reducing end beta-L-arabinofuranosidase
Also called: HypBA1

Reaction:
  beta-L-arabinofuranosyl-(1->2)-beta-L-arabinofuranose + H2O = 2 beta-L-arabinofuranose

Reactions in KEGG:
  beta-L-Arabinofuranosyl-(1->2)-beta-L-arabinofuranose + H2O <=> 2 beta-L-Arabinofuranose (R10346)

Substrates:
  beta-L-arabinofuranosyl-(1->2)-beta-L-arabinofuranose; H2O

Products:
  beta-L-arabinofuranose

Comment:
  The enzyme, which was identified in the bacterium Bifidobacterium longum JCM1217, removes the beta-L-arabinofuranose residue from the non-reducing end of multiple substrates, including beta-L-arabinofuranosyl-hydroxyproline (Ara-Hyp), Ara2-Hyp, Ara3-Hyp, and beta-L-arabinofuranosyl-(1->2)-1-O-methyl-beta-L-arabinofuranose.In the presence of 1-alkanols, the enzyme demonstrates transglycosylation activity, retaining the anomeric configuration of the arabinofuranose residue. cf. EC 3.2.1.55, non-reducing end alpha-L-arabinofuranosidase.

Orthologs:
  non-reducing end beta-L-arabinofuranosidase (hypBA1, K18205)

History:
  EC 3.2.1.185 created 2013

References:
  Fujita K et al. Characterization of a novel beta-L-arabinofuranosidase in Bifidobacterium longum: functional elucidation of a DUF1680 protein family member. J Biol Chem 289:5240-9 (2014) PMID:24385433
